Organism: Escherichia coli K-12
EC: 2.4.1.7

Reactions catalysed
D-Fructose + α-D-glucose-1-phosphate <=> Phosphate + Sucrose

Function
Involved in catalytic activity. Sucrose + phosphate = D-fructose + alpha-D- glucose 1-phosphate.

Enzyme or complex: Polypeptide: predicted glucosyltransferase (Putative sucrose phosphorylase, ycjM, UniProt P76041)